# Reference proteome (part 2 of 6)
Organism: Homo sapiens
Source: UniProt keyword, keyword

Members (20325):
- CNTNAP1, CNTNAP2, CNTNAP3, CNTNAP3B, CNTNAP4, CNTNAP5, CNTRL, CNTROB, COA1, COA3, COA4, COA5, COA6, COA7, COA8, COASY, COBL, COBLL1, COCH, COG1, COG2, COG3, COG4, COG5, COG6, COG7, COG8, COIL, COL10A1, COL11A1, COL11A2, COL12A1, COL13A1, COL14A1, COL15A1, COL16A1, COL17A1, COL18A1, COL19A1, COL1A1, COL1A2, COL20A1, COL21A1, COL22A1, COL23A1, COL24A1, COL25A1, COL25A1-DT, COL26A1, COL27A1
- COL28A1, COL2A1, COL3A1, COL4A1, COL4A2, COL4A3, COL4A4, COL4A5, COL4A6, COL5A1, COL5A1-AS1, COL5A2, COL5A3, COL6A1, COL6A2, COL6A3, COL6A5, COL6A6, COL7A1, COL8A1, COL8A2, COL9A1, COL9A2, COL9A3, COLCA1, COLEC10, COLEC11, COLEC12, COLGALT1, COLGALT2, COLQ, COMMD1, COMMD10, COMMD2, COMMD3, COMMD4, COMMD5, COMMD6, COMMD7, COMMD8, COMMD9, COMP, COMT, COMTD1, COP1, COPA, COPB1, COPB2, COPE, COPG1
- COPG2, COPRS, COPS2, COPS3, COPS4, COPS5, COPS6, COPS7A, COPS7B, COPS8, COPS9, COPZ1, COPZ2, COQ10A, COQ10B, COQ2, COQ3, COQ4, COQ5, COQ6, COQ7, COQ8A, COQ8B, COQ9, CORIN, CORO1A, CORO1B, CORO1C, CORO2A, CORO2B, CORO6, CORO7, CORT, COTL1, COX10, COX11, COX14, COX15, COX16, COX17, COX18, COX19, COX20, COX4I1, COX4I2, COX5A, COX5B, COX6A1, COX6A2, COX6B1
- COX6B2, COX6C, COX7A1, COX7A2, COX7A2L, COX7A2P2, COX7B, COX7B2, COX7C, COX8A, COX8C, CP, CPA1, CPA2, CPA3, CPA4, CPA5, CPA6, CPAMD8, CPAP, CPB1, CPB2, CPD, CPE, CPEB1, CPEB2, CPEB3, CPEB4, CPED1, CPHXL, CPHXL2, CPLANE1, CPLANE2, CPLX1, CPLX2, CPLX3, CPLX4, CPM, CPN1, CPN2, CPNE1, CPNE2, CPNE3, CPNE4, CPNE5, CPNE6, CPNE7, CPNE8, CPNE9, CPO
- CPOX, CPPED1, CPQ, CPS1, CPSF1, CPSF2, CPSF3, CPSF4, CPSF4L, CPSF6, CPSF7, CPT1A, CPT1B, CPT1C, CPT2, CPTP, CPVL, CPXCR1, CPXM1, CPXM2, CPZ, CR1, CR1L, CR2, CRABP1, CRABP2, CRACD, CRACDL, CRACR2A, CRACR2B, CRADD, CRAMP1, CRAT, CRB1, CRB2, CRB3, CRBN, CRCP, CRCT1, CREB1, CREB3, CREB3L1, CREB3L2, CREB3L3, CREB3L4, CREB5, CREBBP, CREBL2, CREBRF, CREBZF
- CREG1, CREG2, CRELD1, CRELD2, CREM, CRH, CRHBP, CRHR1, CRHR2, CRIM1, CRIP1, CRIP2, CRIP3, CRIPT, CRIPTO, CRIPTO3, CRISP1, CRISP2, CRISP3, CRISPLD1, CRISPLD2, CRK, CRKL, CRLF1, CRLF2, CRLF3, CRLS1, CRMP1, CRNKL1, CRNN, CROCC, CROCC2, CROCCP2, CROCCP3, CROT, CRP, CRPPA, CRTAC1, CRTAM, CRTAP, CRTC1, CRTC2, CRTC3, CRX, CRY1, CRY2, CRYAA, CRYAB, CRYBA1, CRYBA2
- CRYBA4, CRYBB1, CRYBB2, CRYBB3, CRYBG1, CRYBG2, CRYBG3, CRYGA, CRYGB, CRYGC, CRYGD, CRYGN, CRYGS, CRYL1, CRYM, CRYZ, CRYZL1, CS, CSAD, CSAG1, CSAG2, CSDC2, CSDE1, CSE1L, CSF1, CSF1R, CSF2, CSF2RA, CSF2RB, CSF3, CSF3R, CSGALNACT1, CSGALNACT2, CSH1, CSH2, CSHL1, CSK, CSKMT, CSMD1, CSMD2, CSMD3, CSN1S1, CSN2, CSN3, CSNK1A1, CSNK1A1L, CSNK1D, CSNK1E, CSNK1G1, CSNK1G2
- CSNK1G2-AS1, CSNK1G3, CSNK2A1, CSNK2A2, CSNK2A2IP, CSNK2A3, CSNK2B, CSPG4, CSPG5, CSPP1, CSRNP1, CSRNP2, CSRNP3, CSRP1, CSRP2, CSRP3, CST1, CST11, CST2, CST3, CST4, CST5, CST6, CST7, CST8, CST9, CST9L, CST9LP1, CSTA, CSTB, CSTF1, CSTF2, CSTF2T, CSTF3, CSTL1, CSTPP1, CT45A1, CT45A10, CT45A2, CT45A3, CT45A5, CT45A6, CT45A7, CT45A8, CT45A9, CT47A11, CT47B1, CT47C1, CT55, CT62
- CT83, CTAG1B, CTAG2, CTAGE1, CTAGE15, CTAGE3P, CTAGE4, CTAGE6, CTAGE8, CTAGE9, CTBP1, CTBP1-DT, CTBP2, CTBS, CTC1, CTCF, CTCFL, CTDNEP1, CTDP1, CTDSP1, CTDSP2, CTDSPL, CTDSPL2, CTF1, CTH, CTHRC1, CTIF, CTLA4, CTNNA1, CTNNA2, CTNNA3, CTNNAL1, CTNNB1, CTNNBIP1, CTNNBL1, CTNND1, CTNND2, CTNS, CTPS1, CTPS2, CTR9, CTRB1, CTRB2, CTRC, CTRL, CTSA, CTSB, CTSC, CTSD, CTSE
- CTSF, CTSG, CTSH, CTSK, CTSL, CTSL3P, CTSO, CTSS, CTSV, CTSW, CTSZ, CTTN, CTTNBP2, CTTNBP2NL, CTU1, CTU2, CTXN1, CTXN2, CTXN3, CTXND1, CTXND2, CUBN, CUEDC1, CUEDC2, CUL1, CUL2, CUL3, CUL4A, CUL4B, CUL5, CUL7, CUL9, CUSTOS, CUTA, CUTC, CUX1, CUX2, CUZD1, CWC15, CWC22, CWC25, CWC27, CWF19L1, CWF19L2, CWH43, CX3CL1, CX3CR1, CXADR, CXCL1, CXCL10
- CXCL11, CXCL12, CXCL13, CXCL14, CXCL16, CXCL17, CXCL2, CXCL3, CXCL5, CXCL6, CXCL8, CXCL9, CXCR1, CXCR2, CXCR3, CXCR4, CXCR5, CXCR6, CXXC1, CXXC4, CXXC5, CXorf1, CXorf38, CXorf49, CXorf51A, CXorf51B, CXorf58, CXorf65, CXorf66, CYB561, CYB561A3, CYB561D1, CYB561D2, CYB5A, CYB5B, CYB5D1, CYB5D2, CYB5R1, CYB5R2, CYB5R3, CYB5R4, CYB5RL, CYBA, CYBB, CYBC1, CYBRD1, CYC1, CYCS, CYFIP1, CYFIP2
- CYGB, CYLC1, CYLC2, CYLD, CYP11A1, CYP11B1, CYP11B2, CYP17A1, CYP19A1, CYP1A1, CYP1A2, CYP1B1, CYP20A1, CYP21A2, CYP24A1, CYP26A1, CYP26B1, CYP26C1, CYP27A1, CYP27B1, CYP27C1, CYP2A13, CYP2A6, CYP2A7, CYP2B6, CYP2C18, CYP2C19, CYP2C8, CYP2C9, CYP2D6, CYP2D7, CYP2E1, CYP2F1, CYP2G1P, CYP2J2, CYP2R1, CYP2S1, CYP2U1, CYP2W1, CYP39A1, CYP3A4, CYP3A43, CYP3A5, CYP3A7, CYP46A1, CYP4A11, CYP4A22, CYP4B1, CYP4F11, CYP4F12
- CYP4F2, CYP4F22, CYP4F3, CYP4F30P, CYP4F8, CYP4V2, CYP4X1, CYP4Z1, CYP4Z2P, CYP51A1, CYP7A1, CYP7B1, CYP8B1, CYREN, CYRIA, CYRIB, CYS1, CYSLTR1, CYSLTR2, CYSRT1, CYSTM1, CYTH1, CYTH2, CYTH3, CYTH4, CYTIP, CYTL1, CYYR1, CZIB, D2HGDH, DAAM1, DAAM2, DAB1, DAB2, DAB2IP, DACH1, DACH2, DACT1, DACT2, DACT3, DAD1, DAG1, DAGLA, DAGLB, DALRD3, DANCR, DAND5, DAO, DAOA, DAP
- DAP3, DAPK1, DAPK2, DAPK3, DAPL1, DAPP1, DARS1, DARS2, DAW1, DAXX, DAZ1, DAZ2, DAZ3, DAZ4, DAZAP1, DAZAP2, DAZL, DBF4, DBF4B, DBH, DBI, DBN1, DBNDD1, DBNDD2, DBNL, DBP, DBR1, DBT, DBX1, DBX2, DCAF1, DCAF10, DCAF11, DCAF12, DCAF12L1, DCAF12L2, DCAF13, DCAF15, DCAF16, DCAF17, DCAF4, DCAF4L1, DCAF4L2, DCAF5, DCAF6, DCAF7, DCAF8, DCAF8L1, DCAF8L2, DCAKD
- DCANP1, DCBLD1, DCBLD2, DCC, DCD, DCDC1, DCDC2, DCDC2B, DCDC2C, DCHS1, DCHS2, DCK, DCLK1, DCLK2, DCLK3, DCLRE1A, DCLRE1B, DCLRE1C, DCN, DCP1A, DCP1B, DCP2, DCPS, DCST1, DCST2, DCSTAMP, DCT, DCTD, DCTN1, DCTN2, DCTN3, DCTN4, DCTN5, DCTN6, DCTPP1, DCUN1D1, DCUN1D2, DCUN1D3, DCUN1D4, DCUN1D5, DCX, DCXR, DDA1, DDAH1, DDAH2, DDB1, DDB2, DDC, DDHD1, DDHD2
- DDI1, DDI2, DDIAS, DDIT3, DDIT4, DDIT4L, DDN, DDO, DDOST, DDR1, DDR2, DDRGK1, DDT, DDTL, DDX1, DDX10, DDX11, DDX11L8, DDX12P, DDX17, DDX18, DDX19A, DDX19B, DDX20, DDX21, DDX23, DDX24, DDX25, DDX27, DDX28, DDX31, DDX39A, DDX39B, DDX3X, DDX3Y, DDX4, DDX41, DDX42, DDX43, DDX46, DDX47, DDX49, DDX5, DDX50, DDX51, DDX52, DDX53, DDX54, DDX55, DDX56
- DDX59, DDX6, DDX60, DDX60L, DEAF1, DECR1, DECR2, DEDD, DEDD2, DEF6, DEF8, DEFA1B, DEFA3, DEFA4, DEFA5, DEFA6, DEFB1, DEFB103B, DEFB104A, DEFB105A, DEFB106B, DEFB107B, DEFB108A, DEFB108B, DEFB109B, DEFB109C, DEFB109D, DEFB110, DEFB112, DEFB113, DEFB114, DEFB115, DEFB116, DEFB118, DEFB119, DEFB121, DEFB123, DEFB124, DEFB125, DEFB126, DEFB127, DEFB128, DEFB129, DEFB130A, DEFB130B, DEFB131A, DEFB131B, DEFB132, DEFB133, DEFB134
- DEFB135, DEFB136, DEFB4A, DEGS1, DEGS2, DEK, DELE1, DELEC1, DENND10, DENND10P1, DENND11, DENND1A, DENND1B, DENND1C, DENND2A, DENND2B, DENND2C, DENND2D, DENND3, DENND4A, DENND4B, DENND4C, DENND5A, DENND5B, DENND6A, DENND6B, DENR, DEPDC1, DEPDC1B, DEPDC4, DEPDC5, DEPDC7, DEPP1, DEPTOR, DERA, DERL1, DERL2, DERL3, DERPC, DES, DESI1, DESI2, DET1, DEUP1, DEXI, DFFA, DFFB, DGAT1, DGAT2, DGAT2L6
- DGCR2, DGCR6, DGCR6L, DGCR8, DGKA, DGKB, DGKD, DGKE, DGKG, DGKH, DGKI, DGKK, DGKQ, DGKZ, DGLUCY, DGUOK, DHCR24, DHCR7, DHDDS, DHDH, DHFR, DHFR2, DHH, DHODH, DHPS, DHRS1, DHRS11, DHRS12, DHRS13, DHRS2, DHRS3, DHRS4, DHRS4-AS1, DHRS4L1, DHRS4L2, DHRS7, DHRS7B, DHRS7C, DHRS9, DHRSX, DHTKD1, DHX15, DHX16, DHX29, DHX30, DHX32, DHX33, DHX34, DHX35, DHX36
- DHX37, DHX38, DHX40, DHX57, DHX58, DHX8, DHX9, DIABLO, DIAPH1, DIAPH2, DIAPH2-AS1, DIAPH3, DICER1, DIDO1, DIMT1, DIO1, DIO2, DIO3, DIP2A, DIP2B, DIP2C, DIP2C-AS1, DIPK1A, DIPK1B, DIPK1C, DIPK2A, DIPK2B, DIRAS1, DIRAS2, DIRAS3, DIRC1, DIS3, DIS3L, DIS3L2, DISC1, DISP1, DISP2, DISP3, DIXDC1, DKC1, DKK1, DKK2, DKK3, DKK4, DKKL1, DLAT, DLC1, DLD, DLEC1, DLEU1
- DLEU7, DLG1, DLG2, DLG3, DLG4, DLG5, DLGAP1, DLGAP2, DLGAP3, DLGAP4, DLGAP5, DLK1, DLK2, DLL1, DLL3, DLL4, DLST, DLX1, DLX2, DLX3, DLX4, DLX5, DLX6, DMAC1, DMAC2, DMAC2L, DMAP1, DMBT1, DMBX1, DMC1, DMD, DMGDH, DMKN, DMP1, DMPK, DMRT1, DMRT2, DMRT3, DMRTA1, DMRTA2, DMRTB1, DMRTC1, DMRTC2, DMTF1, DMTN, DMWD, DMXL1, DMXL2, DNA2, DNAAF1
- DNAAF10, DNAAF11, DNAAF19, DNAAF2, DNAAF3, DNAAF4, DNAAF5, DNAAF6, DNAAF8, DNAAF9, DNAH1, DNAH10, DNAH10OS, DNAH11, DNAH12, DNAH14, DNAH17, DNAH2, DNAH3, DNAH5, DNAH6, DNAH7, DNAH8, DNAH9, DNAI1, DNAI2, DNAI3, DNAI4, DNAI7, DNAJA1, DNAJA2, DNAJA3, DNAJA4, DNAJB1, DNAJB11, DNAJB12, DNAJB13, DNAJB14, DNAJB2, DNAJB3, DNAJB4, DNAJB5, DNAJB6, DNAJB7, DNAJB8, DNAJB9, DNAJC1, DNAJC10, DNAJC11, DNAJC12
- DNAJC13, DNAJC14, DNAJC15, DNAJC16, DNAJC17, DNAJC18, DNAJC19, DNAJC2, DNAJC21, DNAJC22, DNAJC24, DNAJC25, DNAJC27, DNAJC28, DNAJC3, DNAJC30, DNAJC4, DNAJC5, DNAJC5B, DNAJC5G, DNAJC6, DNAJC7, DNAJC8, DNAJC9, DNAJC9-AS1, DNAL1, DNAL4, DNALI1, DNASE1, DNASE1L1, DNASE1L2, DNASE1L3, DNASE2, DNASE2B, DND1, DNER, DNHD1, DNLZ, DNM1, DNM1L, DNM1P34, DNM1P46, DNM2, DNM3, DNMBP, DNMT1, DNMT3A, DNMT3B, DNMT3L, DNPEP
- DNPH1, DNTT, DNTTIP1, DNTTIP2, DOC2A, DOC2B, DOCK1, DOCK10, DOCK11, DOCK2, DOCK3, DOCK4, DOCK5, DOCK6, DOCK7, DOCK8, DOCK8-AS1, DOCK9, DOHH, DOK1, DOK2, DOK3, DOK4, DOK5, DOK6, DOK7, DOLK, DOLPP1, DONSON, DOP1A, DOP1B, DORIP1, DOT1L, DPAGT1, DPCD, DPEP1, DPEP2, DPEP2NB, DPEP3, DPF1, DPF2, DPF3, DPH1, DPH2, DPH3, DPH3P1, DPH5, DPH6, DPH7, DPM1
- DPM2, DPM3, DPP10, DPP3, DPP4, DPP6, DPP7, DPP8, DPP9, DPPA2, DPPA3, DPPA4, DPPA5, DPRX, DPT, DPY19L1, DPY19L2, DPY19L2P1, DPY19L2P2, DPY19L3, DPY19L4, DPY30, DPYD, DPYS, DPYSL2, DPYSL3, DPYSL4, DPYSL5, DQX1, DR1, DRAM1, DRAM2, DRAP1, DRAXIN, DRC1, DRC12, DRC3, DRC7, DRD1, DRD2, DRD3, DRD4, DRD5, DRG1, DRG2, DRGX, DRICH1, DROSHA, DRP2, DSC1
- DSC2, DSC3, DSCAM, DSCAML1, DSCC1, DSCR10, DSCR4, DSCR8, DSCR9, DSE, DSEL, DSG1, DSG2, DSG3, DSG4, DSN1, DSP, DSPP, DST, DSTN, DSTYK, DTD1, DTD2, DTHD1, DTL, DTNA, DTNB, DTNBP1, DTWD1, DTWD2, DTX1, DTX2, DTX3, DTX3L, DTX4, DTYMK, DUOX1, DUOX2, DUOXA1, DUOXA2, DUS1L, DUS2, DUS3L, DUS4L, DUSP1, DUSP10, DUSP11, DUSP12, DUSP13A, DUSP13B
- DUSP14, DUSP15, DUSP16, DUSP18, DUSP19, DUSP2, DUSP21, DUSP22, DUSP23, DUSP26, DUSP28, DUSP29, DUSP3, DUSP4, DUSP5, DUSP6, DUSP7, DUSP8, DUSP9, DUT, DUX1, DUX3, DUX4, DUX4L2, DUX4L3, DUX4L4, DUX4L5, DUX4L6, DUX4L7, DUX4L9, DUX5, DUXA, DUXB, DVL1, DVL1P1, DVL2, DVL3, DXO, DYDC1, DYDC2, DYM, DYNAP, DYNC1H1, DYNC1I1, DYNC1I2, DYNC1LI1, DYNC1LI2, DYNC2H1, DYNC2I1, DYNC2I2
- DYNC2LI1, DYNLL1, DYNLL2, DYNLRB1, DYNLRB2, DYNLT1, DYNLT2, DYNLT2B, DYNLT3, DYNLT4, DYNLT5, DYRK1A, DYRK1B, DYRK2, DYRK3, DYRK4, DYSF, DYTN, DZANK1, DZIP1, DZIP1L, DZIP3, E2F1, E2F2, E2F3, E2F4, E2F5, E2F6, E2F7, E2F8, E4F1, EAF1, EAF2, EAPP, EARS2, EBAG9, EBF1, EBF2, EBF3, EBF4, EBI3, EBLN1, EBLN2, EBNA1BP2, EBP, EBPL, ECD, ECE1, ECE2, ECEL1
- ECH1, ECHDC1, ECHDC2, ECHDC3, ECHS1, ECI1, ECI2, ECM1, ECM2, ECPAS, ECRG4, ECSCR, ECSIT, ECT2, ECT2L, EDA, EDA2R, EDAR, EDARADD, EDC3, EDC4, EDDM13, EDDM3A, EDDM3B, EDEM1, EDEM2, EDEM3, EDF1, EDIL3, EDN1, EDN2, EDN3, EDNRA, EDNRB, EDRF1, EEA1, EED, EEF1A1, EEF1A1P5, EEF1A2, EEF1AKMT1, EEF1AKMT2, EEF1AKMT3, EEF1AKMT4, EEF1AKMT4-ECE2, EEF1B2, EEF1D, EEF1DP3, EEF1E1, EEF1G
- EEF2, EEF2K, EEF2KMT, EEFSEC, EEIG1, EEIG2, EEPD1, EFCAB10, EFCAB11, EFCAB12, EFCAB13, EFCAB14, EFCAB2, EFCAB3, EFCAB5, EFCAB6, EFCAB7, EFCAB8, EFCAB9, EFCC1, EFEMP1, EFEMP2, EFHB, EFHC1, EFHC2, EFHD1, EFHD2, EFL1, EFNA1, EFNA2, EFNA3, EFNA4, EFNA5, EFNB1, EFNB2, EFNB3, EFR3A, EFR3B, EFS, EFTUD2, EGF, EGFEM1P, EGFL6, EGFL7, EGFL8, EGFLAM, EGFR, EGLN1, EGLN2, EGLN3
- EGR1, EGR2, EGR3, EGR4, EHBP1, EHBP1L1, EHD1, EHD2, EHD3, EHD4, EHF, EHHADH, EHMT1, EHMT2, EI24, EID1, EID2, EID2B, EID3, EIF1, EIF1AD, EIF1AX, EIF1AY, EIF1B, EIF2A, EIF2AK1, EIF2AK2, EIF2AK3, EIF2AK4, EIF2B1, EIF2B2, EIF2B3, EIF2B4, EIF2B5, EIF2D, EIF2S1, EIF2S2, EIF2S3, EIF2S3B, EIF3A, EIF3B, EIF3C, EIF3CL, EIF3D, EIF3E, EIF3F, EIF3G, EIF3H, EIF3I, EIF3J
- EIF3K, EIF3L, EIF3M, EIF4A1, EIF4A2, EIF4A3, EIF4B, EIF4E, EIF4E1B, EIF4E2, EIF4E3, EIF4EBP1, EIF4EBP2, EIF4EBP3, EIF4ENIF1, EIF4G1, EIF4G2, EIF4G3, EIF4H, EIF5, EIF5A, EIF5A2, EIF5AL1, EIF5B, EIF6, EIPR1, ELAC1, ELAC2, ELANE, ELAPOR1, ELAPOR2, ELAVL1, ELAVL2, ELAVL3, ELAVL4, ELF1, ELF2, ELF3, ELF4, ELF5, ELFN1, ELFN2, ELK1, ELK3, ELK4, ELL, ELL2, ELL3, ELMO1, ELMO2
- ELMO3, ELMOD1, ELMOD2, ELMOD3, ELN, ELOA, ELOA2, ELOB, ELOC, ELOF1, ELOVL1, ELOVL2, ELOVL3, ELOVL4, ELOVL5, ELOVL6, ELOVL7, ELP1, ELP2, ELP3, ELP4, ELP5, ELP6, ELSPBP1, EMB, EMC1, EMC10, EMC2, EMC3, EMC4, EMC6, EMC7, EMC8, EMC9, EMCN, EMD, EME1, EME2, EMG1, EMID1, EMILIN1, EMILIN2, EMILIN3, EML1, EML2, EML3, EML4, EML5, EML6, EMP1
- EMP2, EMP3, EMSY, EMX1, EMX2, EN1, EN2, ENAH, ENAM, ENC1, ENDOD1, ENDOG, ENDOU, ENDOV, ENG, ENGASE, ENHO, ENKD1, ENKUR, ENO1, ENO2, ENO3, ENO4, ENOPH1, ENOSF1, ENOX1, ENOX2, ENPEP, ENPP1, ENPP2, ENPP3, ENPP4, ENPP5, ENPP6, ENPP7, ENSA, ENTHD1, ENTPD1, ENTPD2, ENTPD3, ENTPD4, ENTPD5, ENTPD6, ENTPD7, ENTPD8, ENTR1, ENTREP1, ENTREP2, ENTREP3, ENY2
- EOGT, EOLA1, EOLA2, EOMES, EP300, EP400, EP400P1, EPAS1, EPB41, EPB41L1, EPB41L2, EPB41L3, EPB41L4A, EPB41L4B, EPB41L5, EPB42, EPC1, EPC2, EPCAM, EPCIP, EPCIP-AS1, EPDR1, EPG5, EPGN, EPHA1, EPHA10, EPHA2, EPHA3, EPHA4, EPHA5, EPHA6, EPHA7, EPHA8, EPHB1, EPHB2, EPHB3, EPHB4, EPHB6, EPHX1, EPHX2, EPHX3, EPHX4, EPM2A, EPM2AIP1, EPN1, EPN2, EPN3, EPO, EPOP, EPOR
- EPPIN, EPPK1, EPRS1, EPS15, EPS15L1, EPS8, EPS8L1, EPS8L2, EPS8L3, EPSTI1, EPX, EPYC, EQTN, ERAL1, ERAP1, ERAP2, ERAS, ERBB2, ERBB3, ERBB4, ERBIN, ERC1, ERC2, ERC2-IT1, ERCC1, ERCC2, ERCC3, ERCC4, ERCC5, ERCC6, ERCC6L, ERCC6L2, ERCC6L2-AS1, ERCC8, EREG, ERF, ERFE, ERFL, ERG, ERG28, ERGIC1, ERGIC2, ERGIC3, ERH, ERI1, ERI2, ERI3, ERICH1, ERICH2, ERICH3
- ERICH4, ERICH5, ERICH6, ERICH6B, ERLEC1, ERLIN1, ERLIN2, ERLN, ERMAP, ERMARD, ERMN, ERMP1, ERN1, ERN2, ERO1A, ERO1B, ERP27, ERP29, ERP44, ERRFI1, ERV3-1, ERVFC1, ERVFC1-1, ERVFRD-1, ERVH48-1, ERVK-10, ERVK-11, ERVK-16, ERVK-18, ERVK-19, ERVK-21, ERVK-24, ERVK-25, ERVK-5, ERVK-6, ERVK-7, ERVK-8, ERVK-9, ERVK11-1, ERVK13-1, ERVMER34-1, ERVPABLB-1, ERVS71-1, ERVV-1, ERVV-2, ERVW-1, ESAM, ESCO1, ESCO2, ESD
- ESF1, ESM1, ESPL1, ESPN, ESPNL, ESR1, ESR2, ESRG, ESRP1, ESRP2, ESRRA, ESRRB, ESRRG, ESS2, ESX1, ESYT1, ESYT2, ESYT3, ETAA1, ETDA, ETDB, ETDC, ETF1, ETFA, ETFB, ETFBKMT, ETFDH, ETFRF1, ETHE1, ETNK1, ETNK2, ETNPPL, ETS1, ETS2, ETV1, ETV2, ETV3, ETV3L, ETV4, ETV5, ETV6, ETV7, EURL, EVA1A, EVA1B, EVA1C, EVC, EVC2, EVI2A, EVI2B
- EVI5, EVI5L, EVL, EVPL, EVPLL, EVX1, EVX2, EWSR1, EXD1, EXD2, EXD3, EXO1, EXO5, EXOC1, EXOC1L, EXOC2, EXOC3, EXOC3-AS1, EXOC3L1, EXOC3L2, EXOC3L4, EXOC4, EXOC5, EXOC6, EXOC6B, EXOC7, EXOC8, EXOG, EXOSC1, EXOSC10, EXOSC2, EXOSC3, EXOSC4, EXOSC5, EXOSC6, EXOSC7, EXOSC8, EXOSC9, EXPH5, EXT1, EXT2, EXTL1, EXTL2, EXTL3, EYA1, EYA2, EYA3, EYA4, EYS, EZH1
- EZH2, EZHIP, EZR, F10, F11, F11R, F12, F13A1, F13B, F2, F2R, F2RL1, F2RL2, F2RL3, F3, F5, F7, F8, F8A3, F9, FA2H, FAAH, FAAH2, FAAP100, FAAP20, FAAP24, FABP1, FABP12, FABP2, FABP3, FABP4, FABP5, FABP5P3, FABP6, FABP7, FABP9, FADD, FADS1, FADS2, FADS2B, FADS3, FADS6, FAF1, FAF2, FAH, FAHD1, FAHD2A, FAHD2B, FAIM, FAIM2
- FAM106A, FAM106C, FAM107A, FAM107B, FAM110A, FAM110B, FAM110C, FAM110D, FAM111A, FAM111B, FAM114A1, FAM114A2, FAM117A, FAM117B, FAM118A, FAM118B, FAM120A, FAM120A2P, FAM120AOS, FAM120B, FAM120C, FAM124A, FAM124B, FAM131A, FAM131B, FAM131C, FAM133A, FAM133B, FAM135A, FAM135B, FAM136A, FAM13A, FAM13B, FAM13C, FAM149A, FAM149B1, FAM151A, FAM151B, FAM153A, FAM153B, FAM156A, FAM157A, FAM157B, FAM157C, FAM161A, FAM161B, FAM162A, FAM162B, FAM163A, FAM163B
- FAM167A, FAM167A-AS1, FAM167B, FAM168A, FAM168B, FAM169A, FAM169BP, FAM170A, FAM170B, FAM171A1, FAM171A2, FAM171B, FAM174A, FAM174B, FAM174C, FAM177A1, FAM177B, FAM178B, FAM180A, FAM180B, FAM181A, FAM181B, FAM184A, FAM184B, FAM185A, FAM186A, FAM186B, FAM187A, FAM187B, FAM193A, FAM193B, FAM199X, FAM200A, FAM200B, FAM200C, FAM201A, FAM204A, FAM209A, FAM209B, FAM20A, FAM20B, FAM20C, FAM210A, FAM210B, FAM215A, FAM216A, FAM216B, FAM217A, FAM217B, FAM218A
- FAM219A, FAM219B, FAM220A, FAM220BP, FAM221A, FAM221B, FAM222A, FAM222B, FAM223A, FAM223B, FAM227A, FAM227B, FAM228A, FAM228B, FAM229A, FAM229B, FAM234A, FAM234B, FAM236A, FAM236B, FAM236C, FAM236D, FAM237A, FAM237B, FAM240A, FAM240B, FAM240C, FAM241A, FAM241B, FAM246A, FAM246B, FAM246C, FAM24A, FAM24B, FAM25A, FAM25C, FAM25G, FAM27B, FAM27D1, FAM27E3, FAM30A, FAM32A, FAM3A, FAM3B, FAM3C, FAM3D, FAM43A, FAM43B, FAM47A, FAM47B
- FAM47C, FAM47DP, FAM47E, FAM50A, FAM50B, FAM53A, FAM53B, FAM53C, FAM66E, FAM72A, FAM72B, FAM72C, FAM72D, FAM76A, FAM76B, FAM78A, FAM78B, FAM81A, FAM81B, FAM83A, FAM83B, FAM83C, FAM83D, FAM83E, FAM83F, FAM83G, FAM83H, FAM86B1, FAM86B2, FAM86C1P, FAM86C2P, FAM86JP, FAM87A, FAM89A, FAM89B, FAM8A1, FAM90A1, FAM90A10, FAM90A11, FAM90A12, FAM90A13, FAM90A14, FAM90A15, FAM90A16, FAM90A17, FAM90A18, FAM90A19, FAM90A20, FAM90A22, FAM90A23
- FAM90A24, FAM90A26, FAM90A27P, FAM90A2P, FAM90A3, FAM90A5, FAM90A7, FAM90A8, FAM90A9, FAM91A1, FAM98A, FAM98B, FAM98C, FAM9A, FAM9B, FAM9C, FAN1, FANCA, FANCB, FANCC, FANCD2, FANCD2OS, FANCE, FANCF, FANCG, FANCI, FANCL, FANCM, FANK1, FAP, FAR1, FAR2, FARP1, FARP2, FARS2, FARSA, FARSB, FAS, FASLG, FASN, FASTK, FASTKD1, FASTKD2, FASTKD3, FASTKD5, FAT1, FAT2, FAT3, FAT4, FATE1
- FAU, FAXC, FAXDC2, FBF1, FBH1, FBL, FBLIM1, FBLL1, FBLN1, FBLN2, FBLN5, FBLN7, FBN1, FBN2, FBN3, FBP1, FBP2, FBRS, FBRSL1, FBXL12, FBXL13, FBXL14, FBXL15, FBXL16, FBXL17, FBXL18, FBXL19, FBXL19-AS1, FBXL2, FBXL20, FBXL21P, FBXL22, FBXL3, FBXL4, FBXL5, FBXL6, FBXL7, FBXL8, FBXO10, FBXO11, FBXO15, FBXO16, FBXO17, FBXO2, FBXO21, FBXO22, FBXO24, FBXO25, FBXO27, FBXO28
- FBXO3, FBXO30, FBXO31, FBXO32, FBXO33, FBXO34, FBXO36, FBXO38, FBXO39, FBXO4, FBXO40, FBXO41, FBXO42, FBXO43, FBXO44, FBXO45, FBXO46, FBXO47, FBXO48, FBXO5, FBXO6, FBXO7, FBXO8, FBXO9, FBXW10, FBXW10B, FBXW11, FBXW12, FBXW2, FBXW4, FBXW5, FBXW7, FBXW7-AS1, FBXW8, FBXW9, FCAMR, FCAR, FCER1A, FCER1G, FCER2, FCF1, FCGBP, FCGR1A, FCGR1BP, FCGR2A, FCGR2B, FCGR2C, FCGR3A, FCGR3B, FCGRT
- FCHO1, FCHO2, FCHSD1, FCHSD2, FCMR, FCN1, FCN2, FCN3, FCRL1, FCRL2, FCRL3, FCRL4, FCRL5, FCRL6, FCRLA, FCRLB, FCSK, FDCSP, FDFT1, FDPS, FDX1, FDX2, FDXACB1, FDXR, FECH, FEM1A, FEM1B, FEM1C, FEN1, FER, FER1L5, FER1L6, FER1L6-AS1, FER1L6-AS2, FERD3L, FERMT1, FERMT2, FERMT3, FERRY3, FES, FETUB, FEV, FEZ1, FEZ2, FEZF1, FEZF2, FFAR1, FFAR2, FFAR3, FFAR4
- FGA, FGB, FGD1, FGD2, FGD3, FGD4, FGD5, FGD6, FGF1, FGF10, FGF11, FGF12, FGF13, FGF14, FGF16, FGF17, FGF18, FGF19, FGF2, FGF20, FGF21, FGF22, FGF23, FGF3, FGF4, FGF5, FGF6, FGF7, FGF8, FGF9, FGFBP1, FGFBP2, FGFBP3, FGFR1, FGFR1OP2, FGFR2, FGFR3, FGFR4, FGFRL1, FGG, FGGY, FGL1, FGL2, FGR, FH, FHAD1, FHDC1, FHIP1A, FHIP1B, FHIP2A
- FHIP2B, FHIT, FHL1, FHL2, FHL3, FHL5, FHOD1, FHOD3, FIBCD1, FIBIN, FIBP, FICD, FIG4, FIGLA, FIGN, FIGNL1, FIGNL2, FILIP1, FILIP1L, FIMP, FIP1L1, FIRRM, FIS1, FITM1, FITM2, FIZ1, FJX1, FKBP10, FKBP11, FKBP14, FKBP15, FKBP1A, FKBP1B, FKBP1C, FKBP2, FKBP3, FKBP4, FKBP5, FKBP6, FKBP7, FKBP8, FKBP9, FKBP9P1, FKBPL, FKRP, FKTN, FLACC1, FLAD1, FLCN, FLG
- FLG2, FLI1, FLII, FLNA, FLNB, FLNC, FLOT1, FLOT2, FLRT1, FLRT2, FLRT3, FLT1, FLT3, FLT3LG, FLT4, FLVCR1, FLVCR1-DT, FLVCR2, FLYWCH1, FLYWCH2, FMC1, FMN1, FMN2, FMNL1, FMNL2, FMNL3, FMO1, FMO2, FMO3, FMO4, FMO5, FMO6P, FMOD, FMR1, FMR1NB, FN1, FN3K, FN3KRP, FNBP1, FNBP1L, FNBP4, FNDC1, FNDC10, FNDC11, FNDC3A, FNDC3B, FNDC4, FNDC5, FNDC7, FNDC8
- FNDC9, FNIP1, FNIP2, FNTA, FNTB, FOCAD, FOLH1, FOLH1B, FOLR1, FOLR2, FOLR3, FOS, FOSB, FOSL1, FOSL2, FOXA1, FOXA2, FOXA3, FOXB1, FOXB2, FOXC1, FOXC2, FOXD1, FOXD2, FOXD3, FOXD4, FOXD4L1, FOXD4L3, FOXD4L4, FOXD4L5, FOXD4L6, FOXE1, FOXE3, FOXF1, FOXF2, FOXG1, FOXH1, FOXI1, FOXI2, FOXI3, FOXJ1, FOXJ2, FOXJ3, FOXK1, FOXK2, FOXL1, FOXL2, FOXL2NB, FOXL3, FOXM1
- FOXN1, FOXN2, FOXN3, FOXN4, FOXO1, FOXO3, FOXO3B, FOXO4, FOXO6, FOXP1, FOXP2, FOXP3, FOXP4, FOXQ1, FOXR1, FOXR2, FOXRED1, FOXRED2, FOXS1, FPGS, FPGT, FPR1, FPR2, FPR3, FRA10AC1, FRAS1, FRAT1, FRAT2, FREM1, FREM2, FREM3, FREY1, FRG1, FRG2, FRG2B, FRG2C, FRK, FRMD1, FRMD3, FRMD4A, FRMD4B, FRMD5, FRMD6, FRMD6-AS1, FRMD7, FRMD8, FRMD8P1, FRMPD1, FRMPD2, FRMPD2B
- FRMPD3, FRMPD4, FRRS1, FRRS1L, FRS2, FRS3, FRY, FRYL, FRZB, FSAF1, FSBP, FSCB, FSCN1, FSCN2, FSCN3, FSD1, FSD1L, FSD2, FSHB, FSHR, FSIP1, FSIP2, FST, FSTL1, FSTL3, FSTL4, FSTL5, FTCD, FTCDNL1, FTH1, FTH1P19, FTHL17, FTL, FTMT, FTO, FTSJ1, FTSJ3, FUBP1, FUBP3, FUCA1, FUCA2, FUNDC1, FUNDC2, FUOM, FURIN, FUS, FUT1, FUT10, FUT11, FUT2
- FUT3, FUT4, FUT5, FUT6, FUT7, FUT8, FUT9, FUZ, FXN, FXR1, FXR2, FXYD1, FXYD2, FXYD3, FXYD4, FXYD5, FXYD6, FXYD6P3, FXYD7, FYB1, FYB2, FYCO1, FYN, FYTTD1, FZD1, FZD10, FZD2, FZD3, FZD4, FZD5, FZD6, FZD7, FZD8, FZD9, FZR1, G0S2, G2E3, G3BP1, G3BP2, G6PC1, G6PC2, G6PC3, G6PD, GAA, GAB1, GAB2, GAB3, GAB4, GABARAP, GABARAPL1
- GABARAPL2, GABARAPL3, GABBR1, GABBR2, GABPA, GABPB1, GABPB2, GABRA1, GABRA2, GABRA3, GABRA4, GABRA5, GABRA6, GABRB1, GABRB2, GABRB3, GABRD, GABRE, GABRG1, GABRG2, GABRG3, GABRP, GABRQ, GABRR1, GABRR2, GABRR3, GAD1, GAD2, GADD45A, GADD45B, GADD45G, GADD45GIP1, GADL1, GAFA1, GAGE1, GAGE10, GAGE12B, GAGE12F, GAGE12G, GAGE12H, GAGE12I, GAGE12J, GAGE13, GAGE2A, GAGE2B, GAGE2E, GAGE4, GAGE5, GAGE6, GAGE7
- GAGE8, GAK, GAL, GAL3ST1, GAL3ST2, GAL3ST3, GAL3ST4, GALC, GALE, GALK1, GALK2, GALM, GALNS, GALNT1, GALNT10, GALNT11, GALNT12, GALNT13, GALNT14, GALNT15, GALNT16, GALNT17, GALNT18, GALNT2, GALNT3, GALNT4, GALNT5, GALNT6, GALNT7, GALNT8, GALNT9, GALNTL5, GALNTL6, GALP, GALR1, GALR2, GALR3, GALT, GAMT, GAN, GANAB, GANC, GAP43, GAPDH, GAPDHS, GAPT, GAPVD1, GAR1, GAREM1, GAREM2
- GARIN1A, GARIN1B, GARIN2, GARIN3, GARIN4, GARIN5A, GARIN5B, GARIN6, GARNL3, GARRE1, GARS1, GART, GAS1, GAS2, GAS2L1, GAS2L2, GAS2L3, GAS6, GAS7, GAS8, GAS8-AS1, GASK1A, GASK1B, GAST, GATA1, GATA2, GATA3, GATA4, GATA5, GATA6, GATAD1, GATAD2A, GATAD2B, GATB, GATC, GATD1, GATD3, GATM, GBA1, GBA2, GBA3, GBE1, GBF1, GBGT1, GBP1, GBP2, GBP3, GBP4, GBP5, GBP6
- GBP7, GBX1, GBX2, GC, GCA, GCAT, GCC1, GCC2, GCDH, GCFC2, GCG, GCGR, GCH1, GCHFR, GCK, GCKR, GCLC, GCLM, GCM1, GCM2, GCN1, GCNA, GCNT1, GCNT2, GCNT3, GCNT4, GCNT7, GCRG224, GCSAM, GCSAML, GCSH, GDA, GDAP1, GDAP1L1, GDAP2, GDE1, GDF1, GDF10, GDF11, GDF15, GDF2, GDF3, GDF5, GDF5-AS1, GDF6, GDF7, GDF9, GDI1, GDI2, GDNF
- GDPD1, GDPD2, GDPD3, GDPD4, GDPD5, GDPGP1, GEM, GEMIN2, GEMIN4, GEMIN5, GEMIN6, GEMIN7, GEMIN8, GEN1, GET1, GET3, GET4, GFAP, GFER, GFI1, GFI1B, GFM1, GFM2, GFOD1, GFOD2, GFPT1, GFPT2, GFRA1, GFRA2, GFRA3, GFRA4, GFRAL, GFUS, GFY, GGA1, GGA2, GGA3, GGACT, GGCT, GGCX, GGH, GGN, GGNBP1, GGNBP2, GGPS1, GGT1, GGT2P, GGT3P, GGT5, GGT6
- GGT7, GGTA1, GGTLC1, GGTLC2, GGTLC3, GH1, GH2, GHDC, GHITM, GHR, GHRH, GHRHR, GHRL, GHSR, GID4, GID8, GIGYF1, GIGYF2, GIMAP1, GIMAP2, GIMAP4, GIMAP5, GIMAP6, GIMAP7, GIMAP8, GIMD1, GIN1, GINM1, GINS1, GINS2, GINS3, GINS4, GIP, GIPC1, GIPC2, GIPC3, GIPR, GIT1, GIT2, GJA1, GJA10, GJA3, GJA4, GJA5, GJA8, GJA9, GJB1, GJB2, GJB3, GJB4
- GJB5, GJB6, GJB7, GJC1, GJC2, GJC3, GJD2, GJD3, GJD4, GJE1, GK, GK2, GK3, GK5, GKAP1, GKN1, GKN2, GKN3P, GLA, GLB1, GLB1L, GLB1L2, GLB1L3, GLCCI1, GLCE, GLDC, GLDN, GLE1, GLG1, GLI1, GLI2, GLI3, GLI4, GLIPR1, GLIPR1L1, GLIPR1L2, GLIPR2, GLIS1, GLIS2, GLIS3, GLMN, GLMP, GLO1, GLOD4, GLOD5, GLP1R, GLP2R, GLRA1, GLRA2, GLRA3
- GLRB, GLRX, GLRX2, GLRX3, GLRX5, GLS, GLS2, GLT1D1, GLT6D1, GLT8D1, GLT8D2, GLTP, GLTPD2, GLUD1, GLUD2, GLUL, GLYAT, GLYATL1, GLYATL1B, GLYATL2, GLYATL3, GLYCAM1, GLYCTK, GLYR1, GM2A, GMCL1, GMCL2, GMDS, GMEB1, GMEB2, GMFB, GMFG, GMIP, GML, GMNC, GMNN, GMPPA, GMPPB, GMPR, GMPR2, GMPS, GNA11, GNA12, GNA13, GNA14, GNA15, GNAI1, GNAI2, GNAI3, GNAL
- GNAO1, GNAQ, GNAS, GNAT1, GNAT2, GNAT3, GNAZ, GNB1, GNB1L, GNB2, GNB3, GNB4, GNB5, GNE, GNG10, GNG11, GNG12, GNG13, GNG14, GNG2, GNG3, GNG4, GNG5, GNG5B, GNG7, GNG8, GNGT1, GNGT2, GNL1, GNL2, GNL3, GNL3L, GNLY, GNMT, GNPAT, GNPDA1, GNPDA2, GNPNAT1, GNPTAB, GNPTG, GNRH1, GNRH2, GNRHR, GNRHR2, GNS, GOLGA1, GOLGA2, GOLGA2P5, GOLGA3, GOLGA4
- GOLGA5, GOLGA6A, GOLGA6B, GOLGA6C, GOLGA6D, GOLGA6L1, GOLGA6L10, GOLGA6L19, GOLGA6L2, GOLGA6L22, GOLGA6L24, GOLGA6L25, GOLGA6L26, GOLGA6L4, GOLGA6L6, GOLGA6L7, GOLGA6L9, GOLGA7, GOLGA7B, GOLGA8A, GOLGA8B, GOLGA8CP, GOLGA8DP, GOLGA8F, GOLGA8G, GOLGA8H, GOLGA8IP, GOLGA8J, GOLGA8K, GOLGA8M, GOLGA8N, GOLGA8O, GOLGA8Q, GOLGA8R, GOLGA8S, GOLGA8T, GOLGB1, GOLIM4, GOLM1, GOLM2, GOLPH3, GOLPH3L, GOLT1A, GOLT1B, GON4L, GON7, GOPC, GORAB, GORASP1, GORASP2
- GOSR1, GOSR2, GOT1, GOT1L1, GOT2, GP1BA, GP1BB, GP2, GP5, GP6, GP9, GPA33, GPAA1, GPALPP1, GPAM, GPANK1, GPAT2, GPAT3, GPAT4, GPATCH1, GPATCH11, GPATCH2, GPATCH2L, GPATCH3, GPATCH4, GPATCH8, GPBAR1, GPBP1, GPBP1L1, GPC1, GPC2, GPC3, GPC4, GPC5, GPC6, GPCPD1, GPD1, GPD1L, GPD2, GPER1, GPHA2, GPHB5, GPHN, GPI, GPIHBP1, GPKOW, GPLD1, GPM6A, GPM6B, GPN1
- GPN2, GPN3, GPNMB, GPR101, GPR107, GPR108, GPR119, GPR12, GPR132, GPR135, GPR137, GPR137B, GPR137C, GPR139, GPR141, GPR142, GPR143, GPR146, GPR148, GPR149, GPR15, GPR150, GPR151, GPR152, GPR153, GPR155, GPR156, GPR157, GPR158, GPR15LG, GPR160, GPR161, GPR162, GPR17, GPR171, GPR173, GPR174, GPR176, GPR179, GPR18, GPR180, GPR182, GPR183, GPR19, GPR20, GPR21, GPR22, GPR25, GPR26, GPR27
- GPR3, GPR31, GPR32, GPR32P1, GPR33, GPR34, GPR35, GPR37, GPR37L1, GPR39, GPR4, GPR42, GPR45, GPR50, GPR52, GPR55, GPR6, GPR61, GPR62, GPR63, GPR65, GPR68, GPR75, GPR78, GPR82, GPR83, GPR84, GPR85, GPR87, GPR88, GPR89A, GPR89B, GPRASP1, GPRASP2, GPRASP3, GPRC5A, GPRC5B, GPRC5C, GPRC5D, GPRC6A, GPRIN1, GPRIN2, GPRIN3, GPS1, GPS2, GPSM1, GPSM2, GPSM3, GPT, GPT2
- GPX1, GPX2, GPX3, GPX4, GPX5, GPX6, GPX7, GPX8, GRAMD1A, GRAMD1B, GRAMD1C, GRAMD2A, GRAMD2B, GRAMD4, GRAP, GRAP2, GRAPL, GRB10, GRB14, GRB2, GRB7, GREB1, GREB1L, GREM1, GREM2, GREP1, GRHL1, GRHL2, GRHL3, GRHPR, GRIA1, GRIA2, GRIA3, GRIA4, GRID1, GRID2, GRID2IP, GRIFIN, GRIK1, GRIK2, GRIK3, GRIK4, GRIK5, GRIN1, GRIN2A, GRIN2B, GRIN2C, GRIN2D, GRIN3A, GRIN3B
- GRINA, GRIP1, GRIP2, GRIPAP1, GRK1, GRK2, GRK3, GRK4, GRK5, GRK6, GRK7, GRM1, GRM2, GRM3, GRM4, GRM5, GRM6, GRM7, GRM8, GRN, GRP, GRPEL1, GRPEL2, GRPR, GRSF1, GRTP1, GRWD1, GRXCR1, GRXCR2, GSAP, GSC, GSC2, GSDMA, GSDMB, GSDMC, GSDMD, GSDME, GSE1, GSG1, GSG1L, GSG1L2, GSK3A, GSK3B, GSKIP, GSN, GSN-AS1, GSPT1, GSPT2, GSR, GSS